Phospholipids in an organism that the file does not name
Subsystem of OptFlux repository model iAP358, a genome-scale metabolic model of an organism that the file does not name. It holds 16 reactions.

reaction | equation | compartment | EC | gene rule | PMID
gpdA_1: gpdA | glycerone phosphate + H(+) + NADPH <=> glycerol 3-phosphate + NADP(+) | cytoplasm | - | - | -
pgsA_1: pgsA | glycerol 3-phosphate + CDP-diacylglycerol <=> CMP + 3-phosphatidylglycerol 1-phosphate | cytoplasm | - | - | -
unk_45a: unk | 3-phosphatidylglycerol 1-phosphate + H2O => phosphate + phosphatidylglycerol | cytoplasm | - | - | -
clsB_1: clsB | 2 phosphatidylglycerol <=> glycerol + cardiolipin | cytoplasm | - | - | -
clsA_1: clsA | 2 phosphatidylglycerol <=> glycerol + cardiolipin | cytoplasm | - | - | -
glpK_1: glpK | ATP + glycerol => glycerol 3-phosphate + ADP | cytoplasm | - | - | -
pgsA_2: pgsA | glycerol 3-phosphate + CDP-acylglycerol <=> CMP + lysophosphatidylglycerol 1-phosphate | cytoplasm | - | - | -
unk_45b: unk | lysophosphatidylglycerol 1-phosphate + H2O => lysophosphatidylglycerol + phosphate | cytoplasm | - | - | -
unk_43: unk | glycerol 3-phosphate + 0.0913 myristoyl-[acp] + 0.1341 11,12-methylene-octadecanoyl-[acp] + 0.027 hexadecenoyl-[acp] + 0.2941 hexadecanoyl-[acp] + 0.0116 octadecanoyl-[acp] + 0.0061 tetradecenoyl-[acp] + 0.4359 octadecenoyl-[acp] => acylglycerol 3-phosphate + acyl-carrier protein | cytoplasm | - | - | -
cdsA_2: cdsA | acylglycerol 3-phosphate + CTP <=> diphosphate + CDP-acylglycerol | cytoplasm | - | - | -
unk_44: unk | glycerol 3-phosphate + 0.1825 myristoyl-[acp] + 0.2682 11,12-methylene-octadecanoyl-[acp] + 0.0539 hexadecenoyl-[acp] + 0.5883 hexadecanoyl-[acp] + 0.0231 octadecanoyl-[acp] + 0.0121 tetradecenoyl-[acp] + 0.8718 octadecenoyl-[acp] => 2 acyl-carrier protein + diacylglycerol 3-phosphate | cytoplasm | - | - | -
cdsA_1: cdsA | diacylglycerol 3-phosphate + CTP <=> diphosphate + CDP-diacylglycerol | cytoplasm | - | - | -
unk_45: unk | H2O + diacylglycerol 3-phosphate => diacylglycerol + phosphate | cytoplasm | - | - | -
dgkA_1: dgkA | ATP + diacylglycerol => ADP + diacylglycerol 3-phosphate | cytoplasm | - | - | -
unk_46: unk | diacylglycerol + UDP-glucose => monoglucosyl diacylglycerol + UDP | cytoplasm | - | - | -
unk_47: unk | monoglucosyl diacylglycerol + UDP-glucose => diglucosyl diacylglycerol + UDP | cytoplasm | - | - | -